MNXR159338: 2-lysophosphatidylcholine O-acyl transferase (18:0/18:1(9Z))

Reaction: 1-18:0-2-lysophosphatidylcholine (MNXM1091651) + (9Z)-octadecenoyl-CoA (MNXM1364155) = Phosphatidylcholine(18:0/18:1(9Z)) (MNXM1093751) + CoA (MNXM727276)
Not balanced or not checked.
Compounds:
- 1-18:0-2-lysophosphatidylcholine (MNXM1091651; biggM:1agpc180)
- (9Z)-octadecenoyl-CoA (MNXM1364155; chebi:57387), C39H64N7O17P3S, charge -4, SMILES CCCCCCCC/C=C\CCCCCCCC(=O)SCCNC(=O)CCNC(=O)[C@H](O)C(C)(C)COP(=O)([O-])OP(=O)([O-])OC[C@H]1O[C@@H](N2C=NC3=C2N=CN=C3N)[C@H](O)[C@@H]1OP(=O)([O-])[O-]
- Phosphatidylcholine(18:0/18:1(9Z)) (MNXM1093751; biggM:pc1801819Z)
- CoA (MNXM727276; chebi:57287), C21H32N7O16P3S, charge -4, SMILES CC(C)(COP(=O)([O-])OP(=O)([O-])OC[C@H]1O[C@@H](N2C=NC3=C2N=CN=C3N)[C@H](O)[C@@H]1OP(=O)([O-])[O-])[C@@H](O)C(=O)NCCC(=O)NCCS

The same reaction in each source database:
- BiGG LPCAT_STC_OLE_sn2_c (2-lysophosphatidylcholine O-acyl transferase (18:0/18:1(9Z))): Coenzyme A + Phosphatidylcholine(18:0/18:1(9Z)) = Octadecenoyl-CoA (n-C18:1CoA) + 1-18:0-2-lysophosphatidylcholine
